ETV1 (ets variant 1)
Signalling relations curated in SPIKE. Organism: Homo sapiens.

- Member of: ETS TFs (family)
- Upstream: ERK activates (+) ETV1 by phosphorylation [Janknecht 1996, PMID 8657129]